RHEA:22340: 3-hydroxybenzyl-alcohol dehydrogenase

Enzyme classification: EC 1.1.1.97, 3-hydroxybenzyl-alcohol dehydrogenase
Equation: 3-hydroxybenzyl alcohol + NADP(+) = 3-hydroxybenzaldehyde + NADPH + H(+)
Left side:
- 3-hydroxybenzyl alcohol: CHEBI:17069; formula C7H8O2, charge 0; SMILES OCc1cccc(O)c1
- NADP(+) [NADP(3−)]: CHEBI:58349; formula C21H25N7O17P3, charge -3; SMILES NC(=O)c1ccc[n+]([C@@H]2O[C@H](COP(=O)([O-])OP(=O)([O-])OC[C@H]3O[C@@H](n4cnc5c(N)ncnc54)[C@H](OP(=O)([O-])[O-])[C@@H]3O)[C@@H](O)[C@H]2O)c1
Right side:
- 3-hydroxybenzaldehyde: CHEBI:16207; formula C7H6O2, charge 0; SMILES O=Cc1cccc(O)c1
- NADPH [NADPH(4−)]: CHEBI:57783; formula C21H26N7O17P3, charge -4; SMILES NC(=O)C1=CN([C@@H]2O[C@H](COP(=O)([O-])OP(=O)([O-])OC[C@H]3O[C@@H](n4cnc5c(N)ncnc54)[C@H](OP(=O)([O-])[O-])[C@@H]3O)[C@@H](O)[C@H]2O)C=CC1
- H(+) [hydron]: CHEBI:15378; formula H, charge 1; SMILES [H+]
Reaction SMILES (left to right): OCC1=CC(O)=CC=C1.NC(=O)C1=CC=C[N+]([C@@H]2O[C@H](COP(=O)([O-])OP(=O)([O-])OC[C@H]3O[C@@H](N4C=NC5=C4N=CN=C5N)[C@H](OP(=O)([O-])[O-])[C@@H]3O)[C@@H](O)[C@H]2O)=C1>>[H]C(=O)C1=CC(O)=CC=C1.NC(=O)C1=CN([C@@H]2O[C@H](COP(=O)([O-])OP(=O)([O-])OC[C@H]3O[C@@H](N4C=NC5=C4N=CN=C5N)[C@H](OP(=O)([O-])[O-])[C@@H]3O)[C@@H](O)[C@H]2O)C=CC1.[H+]
Status: approved, chemically balanced.
Gene Ontology function: GO:0047048 3-hydroxybenzyl-alcohol dehydrogenase activity
Cross-references: MetaCyc 1.1.1.97-RXN; KEGG R04136

Literature: PMID:4335290
